microRNA: mmu-miR-509-3p
Species: Mus musculus
Database: miRTarBase
Content: experimentally tested microRNA to target interactions; genes are those of the organism named

Weak evidence from HITS-CLIP, PMID 21258322 (2):
Mrpl41 Ptpn3

Weak evidence from HITS-CLIP, PMID 23597149 (1):
Fmo5

Weak evidence from HITS-CLIP, PMID 25083871 (1):
- Frmpd4 (FERM and PDZ domain containing 4)
